A KEGG ortholog group

Pathways
* Neuroactive ligand signaling (map04082)
* Synaptic vesicle cycle (map04721)
* Glutamatergic synapse (map04724)
* Protein digestion and absorption (map04974)

Diseases
* Dicarboxylic aminoaciduria (H00911)
* Schizophrenia (H01649)

Functional classification
* KEGG Orthology (KO) > Brite Hierarchies > Protein families: signaling and cellular processes > Transporters
* Transporters > Solute carrier family (SLC) > SLC1: High-affinity glutamate and neutral amino acid transporter

The ortholog described above: solute carrier family 1 (neuronal/epithelial high affinity glutamate transporter), member 1
KEGG ortholog K05612
Symbol: SLC1A1, EAAT3

Genes in model organisms
* Homo sapiens (human): SLC1A1
* Mus musculus (house mouse): Slc1a1
* Rattus norvegicus (rat): Slc1a1
* Danio rerio (zebrafish): slc1a1

Cross-references
* GO: 0005314
* TC: 2.A.23.2.3

References
* Kanai Y et al. The neuronal and epithelial human high affinity glutamate transporter. Insights into structure and mechanism of transport. J Biol Chem 269:20599-606 (1994) PMID:7914198
* Broer S. Amino acid transport across mammalian intestinal and renal epithelia. Physiol Rev 88:249-86 (2008) doi:10.1152/physrev.00018.2006
* Amara SG and Fontana AC. Excitatory amino acid transporters: keeping up with glutamate. Neurochem Int 41:313-8 (2002) doi:10.1016/S0197-0186(02)00018-9
